Organism: Rhizobium leguminosarum bv. trifolii (strain WSM2304)

Sub-pathway: L-histidine from 5-phospho-alpha-D-ribose 1-diphosphate
Step 1 of 9: ATP phosphoribosyltransferase regulatory subunit, gene hisZ (Rleg2_0465), UniProt B5ZRD1
  Location: Cytoplasm
  Function: Required for the first step of histidine biosynthesis. May allow the feedback regulation of ATP phosphoribosyltransferase activity by histidine.
  Evidence for the pathway: by sequence model
Step 2 of 9: Phosphoribosyl-ATP pyrophosphatase, gene hisE (Rleg2_3974), UniProt B5ZV90, EC 3.6.1.31
  1-(5-phospho-beta-D-ribosyl)-ATP + H2O = 1-(5-phospho-beta-D-ribosyl)-5'-AMP + diphosphate + H(+) [RHEA:22828]
  Location: Cytoplasm
  Evidence for the pathway: by sequence model
Step 3 of 9: Phosphoribosyl-AMP cyclohydrolase, gene hisI (Rleg2_1850), UniProt B5ZQK7, EC 3.5.4.19
  1-(5-phospho-beta-D-ribosyl)-5'-AMP + H2O = 1-(5-phospho-beta-D-ribosyl)-5-[(5-phospho-beta-D-ribosylamino)methylideneamino]imidazole-4-carboxamide [RHEA:20049]
  Cofactors: Mg(2+), Zn(2+)
  Location: Cytoplasm
  Evidence for the pathway: by sequence model
Step 4 of 9: 1-(5-phosphoribosyl)-5-[(5-phosphoribosylamino)methylideneamino] imidazole-4-carboxamide isomerase, gene hisA (Rleg2_3976), UniProt B5ZV92, EC 5.3.1.16
  1-(5-phospho-beta-D-ribosyl)-5-[(5-phospho-beta-D-ribosylamino)methylideneamino]imidazole-4-carboxamide = 5-[(5-phospho-1-deoxy-D-ribulos-1-ylimino)methylamino]-1-(5-phospho-beta-D-ribosyl)imidazole-4-carboxamide [RHEA:15469]
  Location: Cytoplasm
  Evidence for the pathway: by sequence model
Step 6 of 9: Imidazoleglycerol-phosphate dehydratase, gene hisB (Rleg2_3981), UniProt B5ZV97, EC 4.2.1.19
  D-erythro-1-(imidazol-4-yl)glycerol 3-phosphate = 3-(imidazol-4-yl)-2-oxopropyl phosphate + H2O [RHEA:11040]
  Location: Cytoplasm
  Evidence for the pathway: by sequence model

Pathway: L-histidine biosynthesis (amino-acid biosynthesis) in Rhizobium leguminosarum bv. trifolii (strain WSM2304).
